voltage-gated sodium channel type IV alpha
KEGG ortholog K04837
Symbol: SCN4A, NAV1.4

[Diseases]
* Periodic paralysis (H00215)
* Paramyotonia congenita (H00743)
* Potassium-aggravated myotonia (H00744)
* Hyperkalemic periodic paralysis (H00745)
* Hypokalemic periodic paralysis (H00746)
* Congenital myasthenic syndrome (H00770)
* Non-dystrophic myotonia (H01780)
* Congenital myopathy (H01810)

[Functional classification]
* KEGG Orthology (KO) > Brite Hierarchies > Protein families: signaling and cellular processes > Ion channels
* Ion channels > Voltage-gated cation channels > Sodium channel, voltage-gated (Nav)

[Genes in model organisms]
* Homo sapiens (human): SCN4A
* Mus musculus (house mouse): Scn4a
* Rattus norvegicus (rat): Scn4a
* Danio rerio (zebrafish): scn4ab, scn4aa

[Cross-references]
* GO: 0005248
* TC: 1.A.1.10.4

[References]
* Bugiardini E et al. SCN4A mutation as modifying factor of myotonic dystrophy type 2 phenotype. Neuromuscul Disord 25:301-7 (2015) doi:10.1016/j.nmd.2015.01.006
